Aclacinomycin biosynthesis in Streptomyces sp. (strain C5)

Class: Antibiotic biosynthesis

Member: Anthracycline acyl carrier protein DauA, gene dauA, UniProt Q53878
  Function: Involved in the biosynthesis of aklanonate which is an important precursor common to the formation of the clinically significant anthracyclines such as carminomycin, daunorubicin (daunomycin), rhodomycin, aclacinomycin T (aklavin) and aclacinomycin A (aclarubicin). These compounds are aromatic polyketide antibiotics that exhibit high cytotoxicity and are widely applied in the chemotherapy of a variety of cancers.
Member: Aklanonic acid methyltransferase DauC, gene dauC, UniProt Q55214, EC 2.1.1.288
  aklanonate + S-adenosyl-L-methionine = methyl aklanonate + S-adenosyl-L-homocysteine [RHEA:37875] PMID:7836284
Member: Aklanonic acid methyl ester cyclase DauD, gene dauD, UniProt Q55215, EC 5.5.1.23
  methyl aklanonate = aklaviketone [RHEA:37879] PMID:7836284
Member: Aklaviketone reductase DauE, gene dauE, UniProt Q53882, EC 1.1.1.362
  aklavinone + NADP(+) = aklaviketone + NADPH + 2 H(+) [RHEA:37411] PMID:8655529
